indoleacrylic acid
Sus scrofa, Comparative Toxicogenomics Database, MeSH C001446

Effects on cell and tissue processes:
- [deoxynivalenol affects regulation of metabolic process] which results in decreased abundance of indoleacrylic acid, in Serum (PMID 35307453)
